Organism: Homo sapiens
Source: CORUM
Cell line: cyst fluid from human astrocytoma, human glioma
Purification: affinity chromatography technology; antibody array
Reference: PMID 11731094

Subunits (2):
- ACHE (acetylcholinesterase (Yt blood group)): Acetylcholinesterase; 2 copies
- BCHE (butyrylcholinesterase): Cholinesterase; 2 copies

Complex: ACHE(G2)-BCHE(G2) heterotetramer
The finding of hybrid ChE molecules in glial tumors and also in embryonic muscle suggests that they play specific roles at the earlier stages of development. The finding of hybrid tetramers in glioma shows that AChE and BuChE subunits can be assembled in vivo (PMID: 11731094).
Synonyms: ACHE(G2)-BCHE(G2) hybrid tetramer
Functions: cholinesterase activity; protein tetramerization
Drugs: Iso-OMPA and BW284c51 are specific inhibitors of BChE and AChE, respectively (PMID: 11731094). Tacrine as inhibitor was withdrawn from the market in 2013 due to its hepatotoxicity (PMID: 31311169).
